An enzyme

[Reaction]
* (1) prenyl diphosphate + hapalindole G = ambiguine A + diphosphate
* (2) prenyl diphosphate + hapalindole U = ambiguine H + diphosphate

[Reactions in KEGG]
* Dimethylallyl diphosphate + Hapalindole G <=> Ambiguine A + Diphosphate (R13303)
* Dimethylallyl diphosphate + Hapalindole U <=> Ambiguine H + Diphosphate (R13304)

[Substrates]
* prenyl diphosphate; hapalindole G; hapalindole U

[Products]
* ambiguine A; diphosphate; ambiguine H

Name of this enzyme: hapalindole G dimethylallyltransferase
EC 2.5.1.159
Class: Transferases > Transferring alkyl or aryl groups, other than methyl groups > Transferring alkyl or aryl groups, other than methyl groups (only sub-subclass identified to date)
Systematic name: prenyl-diphosphate:hapalindole G prenyltransferase (ambiguine A-forming)
Also called: ambP3 (gene name); famD1 (gene name)

[Comment]
* Requires Mg2+. The enzyme, characterized from the cyanobacterium Fischerella ambigua UTEX 1903, is involved in the biosynthesis of hapalindole-type alkaloids.

[Orthologs]
* hapalindole G dimethylallyltransferase (ambP3, K27490)

[History]
* EC 2.5.1.159 created 2024

[References]
* Hillwig ML et al. Biosynthesis of ambiguine indole alkaloids in cyanobacterium Fischerella ambigua. ACS Chem Biol 9:372-7 (2014) PMID:24180436
